# DNMT3L
Organism: Homo sapiens
Identifier: Q9UJW3
Protein name: Inactive DNA (cytosine-5)-methyltransferase DNMT3L

Regulation collected from pathway and interaction resources:
- HELLS (Lymphoid-specific helicase) activates DNMT3L [SPIKE; PMID 17967891]
- DNMT3B (DNA (cytosine-5)-methyltransferase 3B) induces transcription of DNMT3L [ExTRI, NTNU.Curated; PMID 18544626]
- WT1 (Wilms tumor protein) induces transcription of DNMT3L [GOA; PMID 23042785]
- Binding partners, no direction known: DNMT3B [HINT, HPRD, Lit-BM-17; PMID 12777184, 15105426, 17687327, 24952347, 32083663, 32620778, 37188336, 11934864]; HDAC1 [HINT, HPRD, SPIKE; PMID 12177302, 12202768, 16189514]; PHPT1 [HPRD, SPIKE; PMID 16189514, 16713569]; RSL24D1 [HPRD, HuRI, IntAct, SPIKE; PMID 16189514, 25416956, 32296183]

Intercellular roles and location: intracellular